Organism: Geobacter metallireducens (strain ATCC 53774 / DSM 7210 / GS-15)

Sub-pathway: 3-deoxy-D-manno-octulosonate from D-ribulose 5-phosphate
Step 2 of 3: 2-dehydro-3-deoxyphosphooctonate aldolase, gene kdsA (Gmet_1277), UniProt Q39W61, EC 2.5.1.55
  D-arabinose 5-phosphate + phosphoenolpyruvate + H2O = 3-deoxy-alpha-D-manno-2-octulosonate-8-phosphate + phosphate [RHEA:14053]
  Location: Cytoplasm
  Evidence for the pathway: by sequence model

Pathway: 3-deoxy-D-manno-octulosonate biosynthesis (carbohydrate biosynthesis) in Geobacter metallireducens (strain ATCC 53774 / DSM 7210 / GS-15).
